Organism: not recorded

Reactions catalysed
Isocitric acid + NAD => Oxoglutaric acid + Carbon dioxide + NADH + Hydrogen Ion

Subunits
Aldose 1-epimerase (Solyc02g087800.2, UniProt K4BBT6), 2 copies. Converts alpha-aldose to the beta-anomer.
Aldose 1-epimerase (Solyc02g087800.2, UniProt K4BBT6). Converts alpha-aldose to the beta-anomer.
Aldose 1-epimerase (Solyc02g087800.2, UniProt K4BBT6). Converts alpha-aldose to the beta-anomer.

Enzyme or complex: Isocitrate dehydrogenase